Curated chemical-gene interactions, Comparative Toxicogenomics Database
Organism: organism not stated

The compound results in increased phosphorylation of protein:
- EGFR (PMID 26368632)

The compound results in increased expression of mRNA:
- TNF (PMID 1494579)

Effects on cell and tissue processes:
- the compound results in increased positive regulation of apoptotic process, in Alveolar Epithelial Cells (PMID 23885834)
- the compound results in increased positive regulation of cytokine production involved in inflammatory response (PMID 26368597)
- the compound results in increased positive regulation of protein autophosphorylation (PMID 26368632)
- the compound results in increased positive regulation of reactive oxygen species biosynthetic process (PMID 26368597)

Compound: Asbestos (MeSH D001194)
